MNXR149298: 4beta-hydroxymethyl-4alpha-methyl-5alpha-cholest-7-en-3beta-ol,ferrocytochrome-b5:oxygen oxidoreductase (hydroxylating)

Reaction: (3S,4S,5R,10R,13R,14R,17R)-3-Hydroxy-4,10,13-trimethyl-17-[(2R)-6-methylheptan-2-yl]-1,2,3,5,6,9,11,12,14,15,16,17-dodecahydrocyclopenta[a]phenanthrene-4-carbaldehyde + 2 Ferricytochrome b5 + 2 H2O = (3S,4R,5R,10R,13R,14R,17R)-4-(Hydroxymethyl)-4,10,13-trimethyl-17-[(2R)-6-methylheptan-2-yl]-1,2,3,5,6,9,11,12,14,15,16,17-dodecahydrocyclopenta[a]phenanthren-3-ol + 2 Ferrocytochrome b5 + O2
Not balanced or not checked.
EC numbers: 1.14.18.9 (4alpha-methylsterol monooxygenase)

The same reaction in each source database:
- KEGG R05733 (4beta-hydroxymethyl-4alpha-methyl-5alpha-cholest-7-en-3beta-ol,ferrocytochrome-b5:oxygen oxidoreductase (hydroxylating)): 4alpha-Hydroxymethyl-4beta-methyl-5alpha-cholest-7-en-3beta-ol + 2 Ferrocytochrome b5 + Oxygen + 2 H+ <=> 3beta-Hydroxy-4beta-methyl-5alpha-cholest-7-ene-4alpha-carbaldehyde + 2 Ferricytochrome b5 + 2 H2O
